MNXR132161: beta-galactosidase

Reaction: beta-D-galactose (MNXM112) + 2,5-dinitrophenol (MNXM34577) = 2,5-Dinitrophenyl-beta-D-galactopyranoside (MNXM165646) + H2O (WATER)
Not balanced or not checked.
EC numbers: 3.2.1.23 (beta-galactosidase)

The same reaction in each source database:
- SABIO-RK 13595: H2O + 2,5-Dinitrophenyl-beta-D-galactopyranoside = beta-D-Galactose + 2,5-Dinitrophenol
